MIR5002 (Homo sapiens): relations recorded in Comparative Toxicogenomics Database

MIR5002 is affected by decabromodiphenyl ether [PMID 34166751]; sodium arsenite [PMID 28972549].